Phosphonate and phosphinate metabolism in an organism that the file does not name
Subsystem of OptFlux repository model iCM925, a genome-scale metabolic model of an organism that the file does not name. It holds 2 reactions and 2 genes.

1. AEPPAT
   2ameph + 2 h + pyr <-> ala-L + phosnacet  (cytoplasm)
   Genes: Cbei_4336

2. PEPPM
   pep <-> 3pop  (cytoplasm)
   Genes: Cbei_4338